3,22-dioxochol-4-en-24-oyl-CoA (cpd24005) in ModelSEED biochemistry

formula C45H64N7O19P3S, charge -4, mass 1135.0; SMILES C[C@H](C(=O)CC(=O)SCCNC(=O)CCNC(=O)[C@H](O)C(C)(C)COP(=O)([O-])OP(=O)([O-])OC[C@H]1O[C@@H](n2cnc3c(N)ncnc32)[C@H](O)[C@@H]1OP(=O)([O-])[O-])[C@H]1CC[C@H]2[C@@H]3CCC4=CC(=O)CC[C@]4(C)[C@H]3CC[C@]12C; InChIKey MUOUYOUSQGFFIP-GDRSPGQTSA-J

Synonyms: 3,22-diketochol-4-en-24-oyl-CoA(4-); 3,22-diketochol-4-en-24-oyl-coenzyme A(4-); 3,22-dioxochol-4-en-24-oyl-coenzyme A(4-)

MetaCyc CPD-13699; ChEBI 86014

Formed in:
- NAD + 22-hydroxy-3-oxochol-4-en-24-oyl-CoA <=> NADH + H+ + 3,22-dioxochol-4-en-24-oyl-CoA (rxn23125, EC 1.1.1.35)
Consumed in:
- CoA + 3,22-dioxochol-4-en-24-oyl-CoA <=> Acetyl-CoA + 3-one-23,24-bisnorchol-4-en-22-yl-CoA (rxn23126, EC 2.3.1.16)